1-O-alkyl-2,3-diacyl-sn-glycerol
================================

SwissLipids class SLM:000117148.
Abbreviation: TAG(O-) | TG(O-)
Synonyms: Triacylglycerol (O-)
Parent class: 1-O-alkyl-2,3-diacylglycerol
Formula: C5H5O5R3
SMILES: [*]OC[C@H](COC([*])=O)OC([*])=O
ChEBI: CHEBI:76585
Lipid structures in the class: 46820